Organism: Bacillus subtilis 168
Source: DBTBS 4.1

Genes
Genes Synonyms Direction Genome position Function COG ID
yxjJ
+ 3996829..3997092

 
yxjI
+ 3997221..3997709 COG4894S

Operon evidence: Genome analysis
Reference: Dartois V, et al. (1998), Yoshida K, et al. (2000)
Comments: Northern blotting experiments by Yoshida et al. show various transcripts of different lengths, some long enough to cover a yxjIJ operon. Internal promoter in front of yxjI.

Promoters

Binding factor Regulation Location Absolute position Binding seq.(cis-element) Experimental evidence
DegU Negative ND ND ND Dartois V, et al. (1998): Unpublished data
SigW Promoter -40:+3 3997154..3997196 GAGCCTGAAACCTTTTCGCCACCTATCCGTAATTTCATACAAG Huang X, et al. (1999): S1
Cao M, et al. (2002): AR

Terminator

Terminator sequence Absolute position Position from stop codon Free energy [kcal/mol] Downstream of
TTCAAGCTCTTCCTTACACAAAGGAAGAGCTTTTTACATGCTTAA
     >>>>>>>>>>     <<<<<<<<<<
3997900..3997924
191..215
-17.7
yxjI

Regulated operon: yxjJI
